Zfp683 (MGI:MGI:3650254)
Organism: Mus musculus
Type: Gene Ontology causal activity model

Annotated activities:
- Zfp683 acts causally upstream of or within natural killer cell differentiation (occurs in thymus; results in acquisition of features of mature NK T cell) [mutant phenotype: PMID 22885984]